# mannan 1,2-(1,3)-alpha-mannosidase
EC 3.2.1.77
Class: Hydrolases > Glycosylases > Glycosidases, i.e. enzymes that hydrolyse O- and S-glycosyl compounds
Systematic name: (1->2)-(1->3)-alpha-D-mannan mannohydrolase
Also called: exo-1,2-1,3-alpha-mannosidase; 1,2-1,3-alpha-D-mannan mannohydrolase

## Reaction
- Hydrolysis of (1->2)- and (1->3)-linkages in yeast mannan, releasing mannose

## Reactions in KEGG
- G10542 + H2O <=> D-Mannose + G10542 (R01331)
- Mannan + H2O <=> D-Mannose + Mannan (R05816)
- G10540 + H2O <=> D-Mannose + G10542 (R06150)
- G10541 + H2O <=> D-Mannose + G10542 (R06151)

## Pathways
- Fructose and mannose metabolism (map00051)
- Metabolic pathways (map01100)

## Comment
- A 1,6-alpha-D-mannan backbone remains after action on yeast mannan. This is further attacked, but slowly.

## History
- EC 3.2.1.77 created 1972

## References
- Jones GH and Ballou CE. Studies on the structure of yeast mannan. I. Purification and some properties of an alpha-mannosidase from an arthrobacter species. J Biol Chem 244:1043-51 (1969) PMID:5769177
- Jones GH and Ballou CE. Studies on the structure of yeast mannan. II. Mode of action of the Arthrobacter alpha-mannosidase on yeast mannan. J Biol Chem 244:1052-9 (1969) PMID:5814027
